Caption: Postulated chorismate dependency in P. falciparum. The shikimate pathway consists of seven enzymatic steps for production of chorismate, a branch point metabolite: DAHPS, 3-deoxy-7-phosphoheptulonate synthase; DHQS, 3-dehydroquinate synthase; DHQ/SDHT, 3-dehydroquinate dehydratase; DHQ/SDHG, shikimate 5-dehydrogenase; SK, shikimate kinase; EPSPS, 5-enolpyruvylshikimate 3-phosphate synthase; CS, chorismate synthase. Ubiquinone biosynthesis: CL, chorismate lyase; HBPPT, 4-hydroxybenzoate polyprenyltransferase; PPHBCL, 3-polyprenyl-4-hydroxybenzoate carboxy-lyase. Folate biosynthesis: ADCS, aminodeoxy chorismate synthase; ADCL, aminodeoxy chorismate lyase; HPPK-DHPS, bifunctional 6-hydroxymethyl-7,8-dihydropterin pyrophosphokinase/dihydropteroate synthase; DHFS, dihydrofolate synthase; DHFR-TS, bifunctional dihydrofolate reductase/thymidylate synthase. Both folate, that is converted to dihydrofolate, and pABA can be salvaged from the host.
Paper: Metabolic dependency of chorismate in Plasmodium falciparum suggests an alternative source for the ubiquinone biosynthesis precursor. Ana Lisa Valenciano, et al. Sci Rep. 2019;9:13936. PMC6763611, F1
Pathway figure: Postulated chorismate dependency in P
